Reactions of EC class 1.12.5 outside named pathways (BKMS-react)

1. H2 + electron-transfer quinone = electron-transfer quinol
   enzyme: hydrogen:quinone oxidoreductase (EC 1.12.5.1)
   note: natural substrates
   ids: MetaCyc RXN-22594